SynGO synapse annotation of Gabbr1
GO-CAM causal activity model. Organism: Rattus norvegicus.
Rationale: Immuno EM of GabaBR1 subunit in PAG neuropil. 11/9/2017 Pim - Literal: "On electron microscopy, GABA(B)R(1a/b) IR was mainly on dendrites (54.92% of labeled elements) and axon terminals (21.90%) making synapses with labeled and unlabeled postsynaptic elements" - Literal: "GABABR1a/b IR was mainly on dendritic shafts (Table 1). Often, the reaction product completely filled the dendrites, whereas in other cases it was only on microtubules, on both mitochondrial and cytoplasmic membranes (Fig. 6B-D,F). Staining was mainly observed on nonsynaptic regions of labeled dendrites and frequently also in regions adjacent to the postsynaptic density (Fig. 6B-D)". Experimental description: Observations were carried out on 10 albino rats (Rec1-10).

Annotated activities:
1. activity of Gabbr1 [PMID 17924569]
   occurs in: presynaptic membrane (part of brainstem) [PMID 17924569]

Gene products: Gabbr1